Amiloride
Gallus gallus, Comparative Toxicogenomics Database, MeSH D000584

Amiloride results in decreased expression of protein:
- TNF (PMID 21356098)

Effects on cell and tissue processes:
- Amiloride results in decreased cholesterol biosynthetic process, in Serum (PMID 21356098)
- [Amiloride co-treated with tocotrienol, delta] results in decreased nitric oxide biosynthetic process, in Serum (PMID 21356098)
- Amiloride results in decreased triglyceride biosynthetic process, in Serum (PMID 21356098)
- tocotrienol, delta promotes the reaction [Amiloride results in decreased triglyceride biosynthetic process], in Serum (PMID 21356098)
